Reaction: erythritol [side 1] = erythritol [side 2]
Mass and charge balanced. Transport between compartments.
Compounds:
- erythritol (MNXM1371602; chebi:17113), C4H10O4, charge 0, SMILES OC[C@@H](O)[C@@H](O)CO

The same reaction in each source database:
- ModelSEED: Phycite [outside] = Phycite [inside]

Names: TRANS-RXNAVI-26433.ce.brachyexp.ERYTHRITOL_ERYTHRITOL

Source identifiers: ModelSEED rxn29465
MetaNetX MNXR178796
